ELAVL4: innate immunity interactions
Curated in InnateDB. Organism: Homo sapiens.

- Complex of 3 interactors (physical association). pull down, epithelial cell, teratocarcinoma cell line, PMID 15086518
- Complex of 5 interactors (physical association). pull down, epithelial cell, teratocarcinoma cell line, PMID 15086518
- ELAVL4 interacts with Mapt (physical association; Mapt rna). pull down, epithelial cell, teratocarcinoma cell line, PMID 15086518
- IGF2BP1 interacts with ELAVL4 (physical association). anti tag coimmunoprecipitation, epithelial cell, embryonic kidney cell line, PMID 15086518